ssc-miR-7134-3p
Sus scrofa, miRTarBase

Content: experimentally tested microRNA to target interactions; genes are those of the organism named

Repressed targets with strong evidence (1):
- MARK4 (microtubule affinity regulating kinase 4): Luciferase reporter assay, qRT-PCR, Western blot; PMID 28255271
